Reaction: Ceramides (MNXM1106783) + beta-D-galactose (MNXM112) = A-GALACTOSYLCERAMIDE (MNXM728862) + H2O (WATER)
Not balanced or not checked.
Compounds:
- Ceramides (MNXM1106783; seedM:cpd26685), C4H7NO3*2, charge 0, SMILES [*]C(=O)N[C@@H](CO)[C@@H]([*])O
- beta-D-galactose (MNXM112; chebi:27667), C6H12O6, charge 0, SMILES OC[C@H]1O[C@@H](O)[C@H](O)[C@@H](O)[C@H]1O
- A-GALACTOSYLCERAMIDE (MNXM728862; seedM:cpd22221), C25H46NO8*, charge 0, SMILES [*]C(=O)N[C@@H](CO[C@@H]1O[C@H](CO)[C@H](O)[C@H](O)[C@H]1O)[C@H](O)/C=C/CCCCCCCCCCCCC
- H2O (WATER; mnx:WATER), H2O, charge 0, SMILES [H]O[H]

The same reaction in each source database:
- ModelSEED: H2O + A-GALACTOSYLCERAMIDE = beta D-Galactose + Ceramides

Names: galactosylcerebrosidase; D-galactosyl-N-acylsphingosine galactohydrolase; GALACTOSYLCERAMIDASE-RXN.c; beta-galactocerebrosidase; beta-galactosylceramidase; ceramide galactosidase; cerebroside beta-galactosidase; cerebroside galactosidase; galactocerebrosidase; galactocerebroside galactosidase; galactocerebroside-beta-D-galactosidase; galactocerebroside.beta-galactosidase; galactosylceramidase; galactosylceramidase I; galactosylceramide.beta-galactosidase; lactosylceramidase; lactosylceramidase I
EC numbers: 3.2.1.46 (galactosylceramidase)
Source identifiers: ModelSEED rxn19750
MetaNetX MNXR175458
